EC 1.14.15.19: C-19 steroid 1alpha-hydroxylase

Other names: CYP260A1
Class: Oxidoreductases (EC 1.-.-.-) > Acting on paired donors, with incorporation or reduction of molecular oxygen. The oxygen incorporated need not be derived from O2 (EC 1.14.-.-) > With reduced iron-sulfur protein as one donor, and incorporation of one atom of oxygen (EC 1.14.15.-)
Reaction catalysed:
- testosterone + 2 reduced [2Fe-2S]-[ferredoxin] + O2 + 2 H(+) = 1alpha-hydroxytestosterone + 2 oxidized [2Fe-2S]-[ferredoxin] + H2O
Rhea reactions: testosterone + 2 reduced [2Fe-2S]-[ferredoxin] + O2 + 2 H(+) = 1alpha-hydroxytestosterone + 2 oxidized [2Fe-2S]-[ferredoxin] + H2O (RHEA:50340); androst-4-ene-3,17-dione + 2 reduced [2Fe-2S]-[ferredoxin] + O2 + 2 H(+) = 1alpha-hydroxyandrost-4-ene-3,17-dione + 2 oxidized [2Fe-2S]-[ferredoxin] + H2O (RHEA:50812)
Comments:
- The enzyme, characterized from the bacterium Sorangium cellulosum, is a class I cytochrome P450, and uses ferredoxin as its electron donor.
- It was shown to act on several C-19 steroid substrates, including testosterone, androstenedione, testosterone-acetate and 11-oxoandrostenedione.
Cofactors recorded on its proteins: heme b (1)

Swiss-Prot proteins (1 in 1 organisms):
- Sorangium cellulosum (strain So ce56) (Polyangium cellulosum (strain So ce56)): sce1588 (A9FDB7)
